Caption: Proposed biosynthetic pathway for compounds 94–98 [,].
Paper: Unusual Secondary Metabolites from the Mangrove Ecosystems: Structures, Bioactivities, Chemical, and Bio-Syntheses. Meng-Jun Wu, et al. Mar Drugs. 2022 Aug;20(8):535. PMC9410182, SF18
Pathway figure: Unusual Secondary Metabolites from the Mangrove Ecosystems: Structures, Bioactivities, Chemical, and Bio-Syntheses
